Decreased, Reproductive Success
Key event 1141, AOP-Wiki

Level of organisation: Individual
Upstream events: Induced parturition; Locomotor activity, decreased; Sexual behavior, decreased; Decrease, Growth
Downstream events: Decrease, Population growth rate

Part of:
- 5-hydroxytryptamine transporter inhibition leading to decreased reproductive success and population decline (AOP 203, as adverse outcome)
- Inhibition of CYP7B activity leads to decreased reproductive success via decreased locomotor activity (AOP 218, as key event)
- Inhibition of CYP7B activity leads to decreased reproductive success via decreased sexual behavior (AOP 219, as key event)
- Energy deposition from internalized Ra-226 decay lower oxygen binding capacity of hemocyanin (AOP 473, as adverse outcome)